Text mining of the figure suggests these Homo sapiens genes: NDUFB11, NDUFV2, SDHA, SDHB, NDUFB3, NDUFS2, ADA, PPA1, TRO, NDUFB10, NDUFA13, PPA2, ACLY, MDH2, DLST, OGDHL, SDHD

Caption: Symbols are colored red when significantly down regulated and green when significantly up-regulated; the intensity of color indicates the magnitude of change, with the scale shown in . (A) and (C) Sham vs. saline-TAC, (B) and (D) SS31-TAC vs. saline-TAC. Red in A and C indicates downregulation in TAC; red in B and D indicates SS31 attenuation of downregulation in TAC.
Paper: Global Proteomics and Pathway Analysis of Pressure-overload Induced Heart Failure and Its Attenuation by Mitochondrial Targeted Peptides. Dao-Fu Dai, et al. Circ Heart Fail. ;6(5):10.1161/CIRCHEARTFAILURE.113.000406. PMC3856238, F6
Pathway figure: Global Proteomics and Pathway Analysis of Pressure-overload Induced Heart Failure and Its Attenuation by Mitochondrial Targeted Peptides
